Thiabendazole: biotransformation pathway (enviPath, EAWAG-SOIL)

In soil, thiabendazole is degraded into the principal metabolite benzimidazole (maximum occurrence 2.2%), with small amounts of 5-hydroxythiabendazole (maximum occurrence <0.5%). The only residue present at 10%, or more, of the initially applied radiocarbon is the parent thiabendazole. In conclusion, only minor metabolites of thiabendazole are observed under aerobic and anaerobic conditions. The formation and degradation of non-extractable (bound) residues and mineralization to carbon dioxide represent the main overall pathways for the metabolism of thiabendazole.